Pathway: L-arabinose degradation via L-ribulose
Organism: Staphylococcus aureus (strain MW2)

Class: Carbohydrate degradation

Sub-pathway: D-xylulose 5-phosphate from L-arabinose (bacterial route)
Step 2 of 3: Ribulokinase, gene araB (MW0507), UniProt Q8NXY1, EC 2.7.1.16
  D-ribulose + ATP = D-ribulose 5-phosphate + ADP + H(+) [RHEA:17601]
  L-ribulose + ATP = L-ribulose 5-phosphate + ADP + H(+) [RHEA:22072]
  Evidence for the pathway: by sequence model
